5,7-dihydroxy-6-methoxy-2-phenylchromen-4-one
Rattus norvegicus, Comparative Toxicogenomics Database, MeSH C080669

Interactions in context:
- 5,7-dihydroxy-6-methoxy-2-phenylchromen-4-one inhibits the reaction [endotoxin, Escherichia coli results in increased expression of CCL2 protein] (PMID 32464219)
- 5,7-dihydroxy-6-methoxy-2-phenylchromen-4-one inhibits the reaction [endotoxin, Escherichia coli results in decreased expression of CDH5 protein] (PMID 32464219)
- 5,7-dihydroxy-6-methoxy-2-phenylchromen-4-one promotes the reaction [Lipopolysaccharides results in increased expression of ECE1 mRNA] (PMID 26694894)
- 5,7-dihydroxy-6-methoxy-2-phenylchromen-4-one promotes the reaction [Lipopolysaccharides results in increased expression of ECE1 protein] (PMID 26694894)
- 5,7-dihydroxy-6-methoxy-2-phenylchromen-4-one promotes the reaction [Lipopolysaccharides results in increased expression of and results in increased secretion of EDN1 protein] (PMID 26694894)
- 5,7-dihydroxy-6-methoxy-2-phenylchromen-4-one promotes the reaction [Lipopolysaccharides results in increased expression of EDN1 mRNA] (PMID 26694894)
- [cyclo(Trp-Asp-Pro-Val-Leu) co-treated with BQ 788] inhibits the reaction [5,7-dihydroxy-6-methoxy-2-phenylchromen-4-one promotes the reaction [Lipopolysaccharides results in increased expression of EDN1 protein]] (PMID 26694894)
- 5,7-dihydroxy-6-methoxy-2-phenylchromen-4-one inhibits the reaction [endotoxin, Escherichia coli results in increased expression of HMGB1 protein] (PMID 32464219)
- [5,7-dihydroxy-6-methoxy-2-phenylchromen-4-one co-treated with endotoxin, Escherichia coli] results in increased expression of IL10 protein (PMID 32464219)
- 5,7-dihydroxy-6-methoxy-2-phenylchromen-4-one inhibits the reaction [endotoxin, Escherichia coli results in increased expression of IL1B protein] (PMID 32464219)
- 5,7-dihydroxy-6-methoxy-2-phenylchromen-4-one inhibits the reaction [endotoxin, Escherichia coli results in increased expression of IL6 protein] (PMID 32464219)
- 5,7-dihydroxy-6-methoxy-2-phenylchromen-4-one inhibits the reaction [endotoxin, Escherichia coli results in increased expression of IRAK4 protein] (PMID 32464219)
- 5,7-dihydroxy-6-methoxy-2-phenylchromen-4-one inhibits the reaction [Lipopolysaccharides results in increased expression of NOS2 protein] (PMID 26694894)
- 5,7-dihydroxy-6-methoxy-2-phenylchromen-4-one inhibits the reaction [Lipopolysaccharides results in increased phosphorylation of RELA protein] (PMID 26694894)
- 5,7-dihydroxy-6-methoxy-2-phenylchromen-4-one inhibits the reaction [Lipopolysaccharides results in decreased expression of and results in decreased activity of RHOA protein] (PMID 26694894)
- [5,7-dihydroxy-6-methoxy-2-phenylchromen-4-one co-treated with Lipopolysaccharides] results in increased phosphorylation of ROCK2 protein (PMID 26694894)
- [cyclo(Trp-Asp-Pro-Val-Leu) co-treated with BQ 788] inhibits the reaction [[5,7-dihydroxy-6-methoxy-2-phenylchromen-4-one co-treated with Lipopolysaccharides] results in increased phosphorylation of ROCK2 protein] (PMID 26694894)
- 5,7-dihydroxy-6-methoxy-2-phenylchromen-4-one inhibits the reaction [endotoxin, Escherichia coli results in decreased expression of TJP1 protein] (PMID 32464219)
- 5,7-dihydroxy-6-methoxy-2-phenylchromen-4-one inhibits the reaction [endotoxin, Escherichia coli results in increased expression of TNF protein] (PMID 32464219)
- 5,7-dihydroxy-6-methoxy-2-phenylchromen-4-one inhibits the reaction [endotoxin, Escherichia coli results in increased expression of VCAM1 protein] (PMID 32464219)

Effects on cell and tissue processes:
- 5,7-dihydroxy-6-methoxy-2-phenylchromen-4-one inhibits the reaction [endotoxin, Escherichia coli results in increased leukocyte migration involved in inflammatory response], in Aorta, Vasa Vasorum (PMID 32464219)
- 5,7-dihydroxy-6-methoxy-2-phenylchromen-4-one inhibits the reaction [endotoxin, Escherichia coli results in decreased lymphocyte homeostasis], in Blood (PMID 32464219)
- 5,7-dihydroxy-6-methoxy-2-phenylchromen-4-one inhibits the reaction [endotoxin, Escherichia coli results in decreased neutrophil homeostasis], in Blood (PMID 32464219)
- 5,7-dihydroxy-6-methoxy-2-phenylchromen-4-one inhibits the reaction [Lipopolysaccharides results in increased nitric oxide biosynthetic process], in Serum (PMID 26694894)
- 5,7-dihydroxy-6-methoxy-2-phenylchromen-4-one inhibits the reaction [endotoxin, Escherichia coli results in increased positive regulation of I-kappaB kinase/NF-kappaB signaling], in Aorta (PMID 32464219)
- 5,7-dihydroxy-6-methoxy-2-phenylchromen-4-one inhibits the reaction [endotoxin, Escherichia coli results in increased positive regulation of macrophage chemotaxis], in Aorta, Endothelium, Macrophages (PMID 32464219)
- 5,7-dihydroxy-6-methoxy-2-phenylchromen-4-one inhibits the reaction [endotoxin, Escherichia coli results in increased positive regulation of macrophage chemotaxis], in Aorta, Vasa Vasorum, Macrophages (PMID 32464219)
- 5,7-dihydroxy-6-methoxy-2-phenylchromen-4-one inhibits the reaction [endotoxin, Escherichia coli results in increased positive regulation of neutrophil chemotaxis], in Aorta, Neutrophils (PMID 32464219)
- 5,7-dihydroxy-6-methoxy-2-phenylchromen-4-one inhibits the reaction [endotoxin, Escherichia coli results in increased positive regulation of nitric-oxide synthase activity], in Aorta (PMID 32464219)
- 5,7-dihydroxy-6-methoxy-2-phenylchromen-4-one inhibits the reaction [endotoxin, Escherichia coli inhibits the reaction [Phenylephrine results in increased positive regulation of vasoconstriction]], in Aorta (PMID 32464219)
- 5,7-dihydroxy-6-methoxy-2-phenylchromen-4-one inhibits the reaction [Lipopolysaccharides affects regulation of heart rate], in Heart (PMID 26694894)
- 5,7-dihydroxy-6-methoxy-2-phenylchromen-4-one inhibits the reaction [endotoxin, Escherichia coli results in decreased tight junction organization], in Aorta (PMID 32464219)
- 5,7-dihydroxy-6-methoxy-2-phenylchromen-4-one inhibits the reaction [Lipopolysaccharides results in increased vasodilation], in Mesenteric Arteries (PMID 26694894)
- BQ 788 inhibits the reaction [5,7-dihydroxy-6-methoxy-2-phenylchromen-4-one inhibits the reaction [Lipopolysaccharides results in increased vasodilation]], in Mesenteric Arteries (PMID 26694894)
- cyclo(Trp-Asp-Pro-Val-Leu) inhibits the reaction [5,7-dihydroxy-6-methoxy-2-phenylchromen-4-one inhibits the reaction [Lipopolysaccharides results in increased vasodilation]], in Mesenteric Arteries (PMID 26694894)
- fasudil inhibits the reaction [5,7-dihydroxy-6-methoxy-2-phenylchromen-4-one inhibits the reaction [Lipopolysaccharides results in increased vasodilation]], in Mesenteric Arteries (PMID 26694894)
- Y 27632 inhibits the reaction [5,7-dihydroxy-6-methoxy-2-phenylchromen-4-one inhibits the reaction [Lipopolysaccharides results in increased vasodilation]], in Mesenteric Arteries (PMID 26694894)
